Reaction: Dihydrolipoamide + Glutaryl-CoA <-> Coenzyme A + S-Glutaryldihydrolipoamide (SABIO-RK)